TSPAN12 (tetraspanin 12)
Signalling relations curated in SPIKE. Organism: Homo sapiens.

- Interacts with: FZD4 [PMID 19837033]